# Early Endosome
Type: complex
Organism: Homo sapiens
Identifier: SIGNOR-C246
Members: RAB5B, RAB14, RAB22A, RAB21, 1-phosphatidyl-1D-myo-inositol 3-phosphate, RAB5A, RAB10, RBSN, RAB4A, EEA1

Curated causal relations that act on it:
- ACTB (Actin, cytoplasmic 1) up-regulates Early Endosome (complex) (indirect).
  Evidence (PMID 19121306; Homo sapiens, HEK-293 cell): However, we did detect WAFL binding to bothWIP and actin by immunoprecipitation (Fig. 4). In conclusion, we propose a model whereby WAFL associates toendocytic vesicles by its coiled-coil domain and is involved in actin-based movement of early endosomes via WIP and binding to actin.
- WIPF1 (WAS/WASL-interacting protein family member 1) up-regulates Early Endosome (complex) (indirect).
  Evidence (PMID 19121306; Homo sapiens): However, we did detect WAFL binding to bothWIP and actin by immunoprecipitation (Fig. 4). In conclusion, we propose a model whereby WAFL associates toendocytic vesicles by its coiled-coil domain and is involved in actin-based movement of early endosomes via WIP and binding to actin.
- AP-3/clathrin vescicle (complex: 1-phosphatidyl-1D-myo-inositol 4,5-bisphosphate, CLTA, CLTB, CLTCL1, CLTC, AP-3 complex, Neuronal AP-3) up-regulates the activity of Early Endosome (complex) by relocalization.
  Evidence (PMID 23144738; Homo sapiens): Rabip4' colocalized with AP-3 on a tubular subdomain of early endosomes and the extent of colocalization was increased by a dominant negative rab4 mutant. Knock-down of AP-3 had an ever more dramatic effect and caused accumulation of lysosomes in protrusions at the plasma membrane. The most peripheral lysosomes were localized beyond microtubules, within the cortical actin network. Our results uncover a novel function for AP-3 and rabip4' in regulating lysosome positioning through an interorganellar pathway.
- KIF13A (Kinesin-like protein KIF13A) up-regulates Early Endosome (complex) by relocalization.
  Evidence (PMID 30404817; Homo sapiens): Recycling endosomes (REs) are transient endosomal tubular intermediates of early/sorting endosomes (E/SEs) that function in cargo recycling to the cell surface and deliver the cell type-specific cargo to lysosome-related organelles such as melanosomes in melanocytes. Taken together, these findings suggest that Rab22A promotes the assembly of a BLOC-1-BLOC-2-KIF13A complex on E/SEs to generate REs that maintain cellular and organelle homeostasis.
- 1-phosphatidyl-1D-myo-inositol 3-phosphate (small molecule) is a component of Early Endosome (complex).
  Evidence (PMID 19924646; Homo sapiens): PtdIns(3)P-kinase/hVPS34/p150 (VPS34) is thought to be one of the first Rab5 effector proteins to be recruited to the EE . As suggested by its name, its primary role is to generate PtdIns(3)P, which is the most abundant phosphoinositide in the EE membrane.
- EEA1 (Early endosome antigen 1) is a component of Early Endosome (complex).
  Evidence (PMID 19924646; Homo sapiens): Early endosomal antigen-1 (EEA1) is a well-characterized effector of Rab5 and one of the most widely used markers for EE due to its specific localization to this compartment. EEA1, in coordination with members of the SNARE family, is essential for EE fusion in vivo
- RAB10 (Ras-related protein Rab-10) is a component of Early Endosome (complex).
  Evidence (PMID 19924646; Homo sapiens): The Rab proteins primarily localized to the EE include Rab5 and Rab4, which regulate distinct early endocytic events. In addition to these two Rab proteins, some of the other less well-characterized Rabs at the EE include Rab10 , Rab14 , Rab21 and Rab22
- RAB14 (Ras-related protein Rab-14) is a component of Early Endosome (complex).
  Evidence (PMID 19924646; Homo sapiens): The Rab proteins primarily localized to the EE include Rab5 and Rab4, which regulate distinct early endocytic events. In addition to these two Rab proteins, some of the other less well-characterized Rabs at the EE include Rab10 , Rab14 , Rab21 and Rab22
- RAB21 (Ras-related protein Rab-21) is a component of Early Endosome (complex).
  Evidence (PMID 19924646; Homo sapiens): The Rab proteins primarily localized to the EE include Rab5 and Rab4, which regulate distinct early endocytic events. In addition to these two Rab proteins, some of the other less well-characterized Rabs at the EE include Rab10 , Rab14 , Rab21 and Rab22
- RAB22A (Ras-related protein Rab-22A) is a component of Early Endosome (complex).
  Evidence (PMID 19924646; Homo sapiens): The Rab proteins primarily localized to the EE include Rab5 and Rab4, which regulate distinct early endocytic events. In addition to these two Rab proteins, some of the other less well-characterized Rabs at the EE include Rab10 , Rab14 , Rab21 and Rab22
- RAB4A (Ras-related protein Rab-4A) is a component of Early Endosome (complex).
  Evidence (PMID 19924646; Homo sapiens): The Rab proteins primarily localized to the EE include Rab5 and Rab4, which regulate distinct early endocytic events. In addition to these two Rab proteins, some of the other less well-characterized Rabs at the EE include Rab10 , Rab14 , Rab21 and Rab22
- RAB5A (Ras-related protein Rab-5A) is a component of Early Endosome (complex).
  Evidence (PMID 19924646; Homo sapiens): The Rab proteins primarily localized to the EE include Rab5 and Rab4, which regulate distinct early endocytic events. In addition to these two Rab proteins, some of the other less well-characterized Rabs at the EE include Rab10 , Rab14 , Rab21 and Rab22
- RAB5B (Ras-related protein Rab-5B) is a component of Early Endosome (complex).
  Evidence (PMID 19924646; Homo sapiens): The Rab proteins primarily localized to the EE include Rab5 and Rab4, which regulate distinct early endocytic events. In addition to these two Rab proteins, some of the other less well-characterized Rabs at the EE include Rab10 , Rab14 , Rab21 and Rab22
- RBSN (Rabenosyn-5) is a component of Early Endosome (complex).
  Evidence (PMID 19924646; Homo sapiens): Rabenosyn-5 is another FYVE-domain-containing Rab5 effector that localizes to EE